Target: AMY2B
Organism: Homo sapiens
Identifier: P19961
Protein name: Alpha-amylase 2B

Regulation collected from pathway and interaction resources:
- AR (Androgen receptor) regulates transcription of AMY2B [HTRIdb; PMID 20610535]

Intercellular roles and location: ecm, extracellular, intracellular, secreted